Positive regulation of insulin secretion 8 (Mouse)
GO-CAM causal activity model. Organism: Mus musculus.

Activities:
1. receptor ligand activity, enabled by Gip [direct assay: PMID 17971513]
   part of: adenylate cyclase-activating G protein-coupled receptor signaling pathway [PMID 33196462]
   directly positively regulates (+) step 2 (Gipr gastric inhibitory peptide receptor activity) [direct assay: PMID 17971513]
2. gastric inhibitory peptide receptor activity, enabled by Gipr [direct assay: PMID 17971513]
   occurs in: plasma membrane [PMID 17971513]
   part of: adenylate cyclase-activating G protein-coupled receptor signaling pathway [PMID 15111503, PMID 23099862]
   directly positively regulates (+) step 3 (Gnas adenylate cyclase activator activity) [direct assay: PMID 17971513]
3. adenylate cyclase activator activity, enabled by Gnas [direct assay: PMID 17971513]
   occurs in: plasma membrane [PMID 17971513]
   part of: adenylate cyclase-activating G protein-coupled receptor signaling pathway [PMID 17971513, PMID 33196462]
   directly positively regulates (+) step 4 (Adcy8 adenylate cyclase activity)
4. adenylate cyclase activity, enabled by Adcy8 [mutant phenotype: PMID 10799557]
   occurs in: cytosol
   output: 3',5'-cyclic AMP(1-)
   part of: adenylate cyclase-activating G protein-coupled receptor signaling pathway [PMID 25403481]
   directly positively regulates (+) step 8 (Rapgef4 guanyl-nucleotide exchange factor activity) [direct assay: PMID 11056535]; step 5 (Rapgef4 protein-macromolecule adaptor activity) [direct assay: PMID 11056535]
5. protein-macromolecule adaptor activity, enabled by Rapgef4 [direct assay: PMID 11056535]
   occurs in: cytosol [PMID 11056535]
   part of: adenylate cyclase-activating G protein-coupled receptor signaling pathway
   small-molecule activator (+): 3',5'-cyclic AMP(1-) [PMID 11056535]
   directly positively regulates (+) step 6 (Rims2 protein-macromolecule adaptor activity) [direct assay: PMID 11056535]
6. protein-macromolecule adaptor activity, enabled by Rims2 [direct assay, sequence orthology: PMID 11056535, PMID 16052212]
   part of: insulin secretion [PMID 11598134]
   directly positively regulates (+) step 7 (Rab3a protein-macromolecule adaptor activity) [direct assay: PMID 11056535]
7. protein-macromolecule adaptor activity, enabled by Rab3a [direct assay: PMID 11056535]
   part of: insulin secretion [PMID 11056535]
8. guanyl-nucleotide exchange factor activity, enabled by Rapgef4 [direct assay: PMID 18660803]
   occurs in: cytosol [PMID 11056535]
   part of: adenylate cyclase-activating G protein-coupled receptor signaling pathway [PMID 11598134]
   small-molecule activator (+): 3',5'-cyclic AMP(1-) [PMID 11056535]
   directly positively regulates (+) step 9 (Rap1b G protein activity) [direct assay: PMID 11056535]
9. G protein activity, enabled by Rap1b [direct assay: PMID 11056535]
   part of: insulin secretion
10. adenylate cyclase-activating G protein-coupled receptor signaling pathway
   occurs in: type B pancreatic cell
   positively regulates (+) step 11 (insulin secretion)
11. insulin secretion
   occurs in: type B pancreatic cell

Gene products: Adcy8, Gip, Gipr, Gnas, Rab3a, Rap1b, Rapgef4, Rims2